# MISCELLANEOUS_MEMBRANE_PROTEIN_FAMILIES_SIMILAR_TO_MLO_PROTEINS_FAMILY

Organism: Arabidopsis thaliana
Source: PlantGSEA

Miscellaneous Membrane Protein Families ,Similar to Mlo proteins family

Genes (14):
- MLO5 (Seven transmembrane MLO family protein)
- MLO8 (Seven transmembrane MLO family protein)
- MLO14 (Seven transmembrane MLO family protein)
- MLO9 (Seven transmembrane MLO family protein)
- MLO2 (Seven transmembrane MLO family protein)
- MLO15 (Seven transmembrane MLO family protein)
- MLO10 (Seven transmembrane MLO family protein)
- MLO12 (Seven transmembrane MLO family protein)
- MLO1 (Seven transmembrane MLO family protein)
- MLO11 (Seven transmembrane MLO family protein)
- MLO6 (Seven transmembrane MLO family protein)
- MLO7 (Seven transmembrane MLO family protein)
- MLO13 (Seven transmembrane MLO family protein)
- MLO3 (Seven transmembrane MLO family protein)

Collection: other
